The cascades in the MAPK pathway
Role of c-Jun N-Terminal Kinases (JNKs) in Epilepsy and Metabolic Cognitive Impairment. Oriol Busquets, et al. Int J Mol Sci. 2020 Jan;21(1):255. PMC6981493, F1

Schematic of the cascades in the MAPK pathway. Each pathway responds to different stimuli and creates an appropriate responses (modified from Cargnello, M. and Roux, P.P., 2011) [].

Text mining of the figure suggests these Homo sapiens genes: MAP3K11, MAP3K1, MAP3K4, MAP2K3, MAP2K6, MAP2K7, MAP2K5, MAP2K4, ARAF, BRAF, RAF1, MAP3K2, MAP3K3, CDK9, MAP3K12, MAP3K5, MAPK14, MAPK3, MAPK8, MAPK11, MAPK13, MAPK12, MAPK1, MAPK9, MAPK10, MAK, MAP2K1, MAP2K2, MAPK7
